MNXR205599: reaction in the MetaNetX namespace

Reaction: Reduced thioredoxin [side 1] = Reduced thioredoxin [side 2]
Mass and charge balanced. Transport between compartments.
Compounds:
- Reduced thioredoxin (MNXM1564115; vmhM:trdrd), C10H14N4O4S2*4, charge 0, SMILES [*]N[C@@H](CS)C(=O)N[C@@H]([*])C(=O)N[C@@H]([*])C(=O)N[C@@H](CS)C([*])=O

The same reaction in each source database:
- VMH HMR_6617: Reduced thioredoxin [cytosol] => Reduced thioredoxin [nucleus]
- VMH r1441: Reduced thioredoxin [cytosol] => Reduced thioredoxin [mitochondrion]
